Curated chemical-gene interactions, Comparative Toxicogenomics Database
Organism: Homo sapiens

Interactions in context:
- the compound inhibits the reaction [Metribolone results in increased activity of AR protein] (PMID 18324785)

Compound: 1-acetonaphthone (MeSH C521160)
